homogentisate solanesyltransferase (HST, UniProt Q1ACB3)

Organism: Arabidopsis thaliana
Cofactors: Magnesium
EC: 2.5.1.117

Function
Homogentisate solanesyltransferase is an enzyme localized to the chloroplast membrane that catalyzes a reaction in the plastoquinol-9 biosynthesispathway whereby solanesyl diphosphate and homogentisate are converted into 2-methyl-6-solanesyl-1,4-benzoquinol. It requires magnesium ion as a cofactor.

Reactions catalysed
Solanesyl-PP + Homogentisic acid + Hydrogen Ion => Carbon dioxide + Pyrophosphate + 2-methyl-6-solanesyl-1,4-benzoquinol